Organism: Streptococcus suis (strain 05ZYH33)

Member: D-alanyl carrier protein, gene dltC (SSU05_0640), UniProt A4VU17
  Location: Cytoplasm
  Function: Carrier protein involved in the D-alanylation of lipoteichoic acid (LTA). The loading of thioester-linked D-alanine onto DltC is catalyzed by D-alanine--D-alanyl carrier protein ligase DltA. The DltC-carried D-alanyl group is further transferred to cell membrane phosphatidylglycerol (PG) by forming an ester bond, probably catalyzed by DltD. D-alanylation of LTA plays an important role in modulating the properties of the cell wall in Gram-positive bacteria, influencing the net charge of the cell wall.
  Evidence for the pathway: by sequence model

Pathway: lipoteichoic acid biosynthesis (cell wall biogenesis) in Streptococcus suis (strain 05ZYH33).
